GNA13 (Homo sapiens): relations recorded in Comparative Toxicogenomics Database
This database curates links between chemicals and genes. Its gene-to-gene pairs are inferred by rule, often only because both genes are linked to the same chemical, so the cited papers may not show a direct effect.

GNA13 changes the state of EGFR [PMID 23127547].
GNA13 has its state changed by GPR55 [PMID 17876302].
GNA13 is affected by (+)-catechin [PMID 24763279]; 2,3,7,8-tetrachlorodibenzodioxine [PMID 21570461, 22298810]; 2,4,6-tribromophenol [PMID 31675489]; 2,4-dibromophenyl 2,4,6-tribromophenyl ether [PMID 31675489]; 3,3',5,5'-tetrabromobisphenol A [PMID 31675489]; Aflatoxin B2 alpha [PMID 30157460]; CGP 52608 [PMID 28238834]; Lactic Acid [PMID 30851411]; PhIP [PMID 20816883]; Silver [PMID 26014281]; aflatoxin B1 [PMID 27153756]; aristolochic acid A [PMID 33212167]; arsenite(3-) [PMID 23974009]; benzo[a]pyrene [PMID 20106945, 21632981, 27901495]; benzo[a]pyrene diol epoxide I [PMID 19150397]; bisphenol A [PMID 12233820, 29275510, 30903817, 31629898, 31675489, 32145629 and 2 more]; cadmium sulfate [PMID 18654764]; carbamazepine [PMID 24752500]; cisplatin [PMID 20705681, 27392435]; cobalt dichloride [PMID 18654764]; copper(II) sulfate [PMID 19549813]; cyclosporin A [PMID 20106945, 25562108]; decabromodiphenyl ether [PMID 31675489]; diclofenac [PMID 24752500]; formaldehyde [PMID 20655997].
GNA13 is affected by guanosine 5'-[gamma-thio]triphosphate; hydrogen peroxide [PMID 21179406]; irinotecan [PMID 18927307]; ivermectin [PMID 32959892]; lead(II) chloride [PMID 18654764]; leflunomide [PMID 28988120]; methylmercury chloride [PMID 28001369]; paclitaxel [PMID 20705681]; paracetamol [PMID 21420995, 33387578]; perfluorooctanoic acid [PMID 26879310]; phenol red [PMID 31629898]; quercetin [PMID 21632981]; sunitinib [PMID 31533062]; valproic acid [PMID 23179753, 27188386, 29154799].
GNA13 is in a complex with RORA.